PrpR regulon
Pseudoalteromonas haloplanktis TAC125, RegPrecise 3

Biological process: Methylcitrate utilization
Effector: 2-methylcitrate
Regulator family: GntR/Others
Regulator locus tag: PSHAa1776
Regulog: PrpR - Alteromonadales
Regulator type: Transcription factor
Regulation mode: repressor
Size: 5 genes in 1 operons
Method: comparative genomics reconstruction; positions are relative to the first gene's start codon

Regulated operons:
Operon prpR-prpB-prpC-acnD-prpF
  Sites: GGTGTCGACACT at -175 (score 4.4); GATGTCGACAAT at -112 (score 4.8); ATTGTCGACAAT at -25 (score 5.8)
  prpR (PSHAa1776): Propionate catabolism transcriptional regulator, GntR family
  prpB (PSHAa1775): Methylisocitrate lyase (EC 4.1.3.30)
  prpC (PSHAa1774): 2-methylcitrate synthase (EC 2.3.3.5)
  acnD (PSHAa1773): Aconitate hydratase, predicted 2-methylcitrate dehydratase FeS dependent (EC 4.2.1.79)
  prpF (PSHAa1772): Aconitase accessory protein PrpF
